Gene Regulation during Carapacial Ridge Development of Mauremys reevesii: The Development of Carapacial Ridge, Ribs and Scutes
Gene Regulation during Carapacial Ridge Development of Mauremys reevesii: The Development of Carapacial Ridge, Ribs and Scutes. Jiayu Yang, et al. Genes (Basel). 2022 Sep;13(9):1676. PMC9498798, F8

Interaction network of the Wnt signaling pathway. Genes Bmp4, Bmp2, Shh, Lef1, Msx2, Bmp5, Fgf8, Fgf10, Wnt5a, Wnt11, Wnt3a, Fgfr2, and Fgfr1 are highlighted in yellow, and other genes are highlighted in blue. These relationships scored more than 900.
